Pathway: galactarate degradation
Organism: Salmonella typhimurium (strain LT2 / SGSC1412 / ATCC 700720)

Class: Carbohydrate acid metabolism

Sub-pathway: D-glycerate from galactarate
Step 2 of 3: 5-keto-4-deoxy-D-glucarate aldolase, gene garL (STM3249), UniProt Q7CPQ8, EC 4.1.2.20
  5-dehydro-4-deoxy-D-glucarate = 2-hydroxy-3-oxopropanoate + pyruvate [RHEA:27726]
  2-dehydro-3-deoxy-D-glucarate = 2-hydroxy-3-oxopropanoate + pyruvate [RHEA:10268]
  Cofactors: Mg(2+)
  Evidence for the pathway: by sequence model
